Possible Homo sapiens genes, matched automatically to the figure's text: KEAP1, SOD1, SOD2, CAT, GPX1, MAF

Caption: Illustration of hypothetical antioxidant mechanism for peptide MS15 against oxidative stress.
Paper: Reduction of Oxidative Stress through Activating the Nrf2 mediated HO-1 Antioxidant Efficacy Signaling Pathway by MS15, an Antimicrobial Peptide from Bacillus velezensis. Md Maruf Khan, et al. Antioxidants (Basel). 2020 Oct;9(10):934. PMC7601265, F7
Pathway figure: Illustration of hypothetical antioxidant mechanism for peptide MS15 against oxidative stress
